Pathway: L-leucine biosynthesis
Organism: Shewanella halifaxensis (strain HAW-EB4)

Class: Amino-acid biosynthesis

Sub-pathway: L-leucine from 3-methyl-2-oxobutanoate
Step 1 of 4: 2-isopropylmalate synthase, gene leuA (Shal_0438), UniProt B0TQM0, EC 2.3.3.13
  3-methyl-2-oxobutanoate + acetyl-CoA + H2O = (2S)-2-isopropylmalate + CoA + H(+) [RHEA:21524]
  Cofactors: Mn(2+)
  Location: Cytoplasm
  Evidence for the pathway: by sequence model
Step 2 of 4: 3-isopropylmalate dehydratase large subunit, gene leuC (Shal_0440), UniProt B0TQM2, EC 4.2.1.33
  (2R,3S)-3-isopropylmalate = (2S)-2-isopropylmalate [RHEA:32287]
  Cofactors: [4Fe-4S] cluster
  Evidence for the pathway: by sequence model
Step 2 of 4: 3-isopropylmalate dehydratase small subunit, gene leuD (Shal_0441), UniProt B0TQM3, EC 4.2.1.33
  (2R,3S)-3-isopropylmalate = (2S)-2-isopropylmalate [RHEA:32287]
  Function: Catalyzes the isomerization between 2-isopropylmalate and 3-isopropylmalate, via the formation of 2-isopropylmaleate.
  Evidence for the pathway: by sequence model
